Caption: Schematic of modular design to enhance NAD+ biosynthesis and EET rate in S. oneidensis MR-1. a The NAD+ biosynthesis pathway of the wild-type S. oneidensis MR-1 (as revealed by genomic studies) is categorized into three modules. Module 1 involves de novo biosynthesis by assimilating L-aspartate (L-Asp). Module 2 involves salvage biosynthesis from the precursors Na (nicotinic acid) and Nm (nicotinamide). Module 3 involves universal biosynthesis from a common portion of the de novo and salvage biosynthesis pathways. b Recombinant S. oneidensis SN5 harboring five homogeneously and heterogeneously introduced genes (ycel, pncB, nadM, nadD*, and nadE*) to enhance NAD+ biosynthesis. Specifically, in Module 2, to enable simultaneously assimilation and metabolism of Na and Nm, the gene ycel encoding a bifunctional niaP transporter for Na and Nm from Bacillus subtilis and the gene pncB encoding nicotinate phosphoribosyltransferase from Salmonella typhimurium were heterogeneously expressed. In Module 3, the gene nadM encoding an NMN adenylyltransferase from Francisella tularensis was efficient in EET enhancement. Additionally, the gene nadE* (encoding NAD+ synthetase) and nadD* (encoding nicotinate mononucleotide adenylyltransferase) from Escherichia coli were confirmed to be involved in promoting the EET rate. The enzymes are represented by the corresponding protein (in rectangles on the arrows)—NadA: quinolinate synthetase, NadB: L-aspartate oxidase, NadC: quinolinate phosphoribosyltransferase, NadD*: NaMN adenylyltransferase, NadE*: NAD synthetase, NadM: NMN adenyltransferase, NadV: Nm phosphoribosyltransferase, PncB: Na phosphoribosyltransferase, PncC: Nm mononucleotide deamidase, NadM: NMN adenylyltransferase, niaP: Na and Nm transporter. Abbreviations: Asp aspartate, IA α-iminosuccinate, Qa quinolinic acid, Na nicotinic acid, Nm nicotinamide, NMN nicotinamide mononucleotide, NaMN nicotinic acid mononucleotide, NaAD nicotinic acid adenine dinucleotide, MQ methyl naphthoquinone, IM inner membrane, OM outer membrane, CymA inner membrane tetraheme c-Cyts, MtrA periplasmic decaheme c-Cyts, MtrB β-barrel trans-OM protein, MtrC and OmcA two OM decaheme c-Cyts, EMP Embden–Meyerhof–Parnas pathway, TCA tricarboxylic acid cycle, PF pyruvate fermentation, RF riboflavin, FMN flavin mononucleotide. The thick and thin arrows represent overexpression and native expression of genes, respectively. The dotted arrows represent the transmembrane transmission of metabolites
Paper: Modular engineering to increase intracellular NAD(H/+) promotes rate of extracellular electron transfer of Shewanella oneidensis. Feng Li, et al. Nat Commun. 2018;9:3637. PMC6128845, F1
Pathway figure: Schematic of modular design to enhance NAD+ biosynthesis and EET rate in S
